4-amino-4-deoxy-alpha-L-arabinose undecaprenyl phosphate biosynthesis in Escherichia coli O6:H1 (strain CFT073 / ATCC 700928 / UPEC)

Class: Glycolipid biosynthesis

Sub-pathway: 4-amino-4-deoxy-alpha-L-arabinose undecaprenyl phosphate from UDP-4-deoxy-4-formamido-beta-L-arabinose and undecaprenyl phosphate
Step 1 of 2: Undecaprenyl-phosphate 4-deoxy-4-formamido-L-arabinose transferase, gene arnC (c2796), UniProt Q8FFM2, EC 2.4.2.53
  UDP-4-deoxy-4-formamido-beta-L-arabinose + di-trans,octa-cis-undecaprenyl phosphate = 4-deoxy-4-formamido-alpha-L-arabinopyranosyl di-trans,octa-cis-undecaprenyl phosphate + UDP [RHEA:27722]
  Location: Cell inner membrane; Multi-pass membrane protein
  Function: Catalyzes the transfer of 4-deoxy-4-formamido-L-arabinose from UDP to undecaprenyl phosphate. The modified arabinose is attached to lipid A and is required for resistance to polymyxin and cationic antimicrobial peptides.
  Evidence for the pathway: by sequence model
Step 2 of 2: Probable 4-deoxy-4-formamido-L-arabinose-phosphoundecaprenol deformylase ArnD, gene arnD (c2798), UniProt Q8FFM0, EC 3.5.1.n3
  4-deoxy-4-formamido-alpha-L-arabinopyranosyl di-trans,octa-cis-undecaprenyl phosphate + H2O = 4-amino-4-deoxy-alpha-L-arabinopyranosyl di-trans,octa-cis-undecaprenyl phosphate + formate [RHEA:27734]
  Function: Catalyzes the deformylation of 4-deoxy-4-formamido-L-arabinose-phosphoundecaprenol to 4-amino-4-deoxy-L-arabinose-phosphoundecaprenol. The modified arabinose is attached to lipid A and is required for resistance to polymyxin and cationic antimicrobial peptides.
  Evidence for the pathway: by sequence model
